# SNARE complex (CPLX2, SNAP25, STX1a, VAMP2)

Organism: Homo sapiens
Source: CORUM
Cell line: brain
Purification: coimmunoprecipitation
Reference: PMID 7553862

SNARE (N-ethylmaleimide-sensitive factor attachment protein receptor) complexes are responsible for membrane fusion in the secretory pathway.

Subunits (4):
- CPLX2 (complexin 2): Complexin-2
- SNAP25 (synaptosome associated protein 25): Synaptosomal-associated protein 25
- STX1A (syntaxin 1A): Syntaxin-1A
- VAMP2 (vesicle associated membrane protein 2): Vesicle-associated membrane protein 2

Synonyms: Complexin II complex
Functions: signaling receptor binding; vesicle fusion; synaptic vesicle exocytosis; signaling receptor regulator activity; SNARE complex; synaptic vesicle transport; membrane fusion
